CDK8 (cyclin dependent kinase 8)
Homo sapiens, CollecTRI2

Regulator class: candidate transcription cofactor
Content: signed links from curated resources and from text mining of abstracts (ExTRI2); counts in brackets are statements of an increase or a decrease

Activated targets (21):
- HK2 (hexokinase 2): ExTRI2; PMID 32560467
- MMP9 (matrix metallopeptidase 9): ExTRI2; PMID 30185549
- MMP3 (matrix metallopeptidase 3): ExTRI2; PMID 30185549
- SKP2 (S-phase kinase associated protein 2): ExTRI2; PMID 25818643
- NFKBIA (NFKB inhibitor alpha): ExTRI2; PMID 31945608
- HSPA4 (heat shock protein family A (Hsp70) member 4): ExTRI2; PMID 34056708
- CDKN1A (cyclin dependent kinase inhibitor 1A): ExTRI2 (2 up, 0 down); PMID 23589328, 17612495
- SNAI1 (snail family transcriptional repressor 1): ExTRI2; PMID 25305448
- EZH2 (enhancer of zeste 2 polycomb repressive complex 2 subunit): ExTRI2; PMID 26235356
- GLI3 (GLI family zinc finger 3): ExTRI2; PMID 23091001
- MYC (MYC proto-oncogene, bHLH transcription factor): ExTRI2 (2 up, 0 down); PMID 37446017, 10260096, 29653269, 22345154
- RELA (RELA proto-oncogene, NF-kB subunit): ExTRI2; PMID 31945608
- YAP1 (Yes1 associated transcriptional regulator): ExTRI2 (2 up, 0 down); PMID 29967145
- ZEB1 (zinc finger E-box binding homeobox 1): ExTRI2; PMID 25305448
- DIO1 (iodothyronine deiodinase 1): ExTRI2 (3 up, 0 down); PMID 20231357
- PSMD9 (proteasome 26S subunit, non-ATPase 9): ExTRI2; PMID 24009531
- CTNNB1 (catenin beta 1): ExTRI2 (6 up, 1 down); PMID 24753748, 21344156, 20514474, 18794900, 18794899, 28220308, 22104393, 20454513
- MAP1LC3A (microtubule associated protein 1 light chain 3 alpha): ExTRI2; PMID 32560467
- TP53 (tumor protein p53): ExTRI2; PMID 17612495
- CCNC (cyclin C): ExTRI2 (2 up, 0 down); PMID 11313987
- HES1 (hes family bHLH transcription factor 1): ExTRI2, SIGNOR (2 up, 0 down); PMID 15546612

Repressed targets (14):
- TNFRSF18 (TNF receptor superfamily member 18): ExTRI2; PMID 31552016
- SPATA2 (spermatogenesis associated 2): ExTRI2; PMID 31552016
- GTF2H2 (general transcription factor IIH subunit 2): ExTRI2; PMID 10993082
- IL10 (interleukin 10): ExTRI2 (1 up, 5 down); PMID 28805801, 36791618, 35536548
- STAT3 (signal transducer and activator of transcription 3): ExTRI2; PMID 33357429, 23352233
- CCND1 (cyclin D1): ExTRI2; PMID 37446017, 36632737
- FOXP3 (forkhead box P3): ExTRI2; PMID 31552016, 34124936
- E2F1 (E2F transcription factor 1): ExTRI2 (1 up, 3 down); PMID 18794899, 33291686, 32596239
- APAF1 (apoptotic peptidase activating factor 1): ExTRI2 (0 up, 2 down); PMID 32596239
- PBX1 (PBX homeobox 1): ExTRI2; PMID 36632737
- TIMP3 (TIMP metallopeptidase inhibitor 3): ExTRI2; PMID 30185549
- NPY (neuropeptide Y): ExTRI2; PMID 31509750
- ISYNA1 (inositol-3-phosphate synthase 1): ExTRI2; PMID 24009531
- CTLA4 (cytotoxic T-lymphocyte associated protein 4): ExTRI2; PMID 31552016

Targets with no sign in the literature, given a positive sign by the database's default rules (18):
- ANKRD37 (ankyrin repeat domain 37): IntAct; PMID 23746844
- CD274 (CD274 molecule): ExTRI2; PMID 34689158
- CDKN1B (cyclin dependent kinase inhibitor 1B): ExTRI2; PMID 25818643
- CNBP (CCHC-type zinc finger nucleic acid binding protein): ExTRI2; PMID 23562092
- CUX1 (cut like homeobox 1): ExTRI2; PMID 35559861
- EGR1 (early growth response 1): ExTRI2; PMID 25741012
- FOXK1 (forkhead box K1): ExTRI2; PMID 35559861
- GREB1 (growth regulating estrogen receptor binding 1): ExTRI2; PMID 28147342
- GRN (granulin precursor): ExTRI2; PMID 12588988
- IL6 (interleukin 6): ExTRI2; PMID 33357429
- MAGI1 (membrane associated guanylate kinase, WW and PDZ domain containing 1): IntAct; PMID 23746844
- MED13 (mediator complex subunit 13): ExTRI2; PMID 29740699
- OSBPL3 (oxysterol binding protein like 3): ExTRI2; PMID 31509750
- PBX4 (PBX homeobox 4): ExTRI2; PMID 35261789
- STAT1 (signal transducer and activator of transcription 1): ExTRI2; PMID 32752128, 23352233
- STAT5A (signal transducer and activator of transcription 5A): ExTRI2; PMID 23352233
- STC2 (stanniocalcin 2): IntAct; PMID 23746844
- UHMK1 (U2AF homology motif kinase 1): IntAct; PMID 23746844
